Cholesterol biosynthesis 2 in Homo sapiens
Subsystem of Human-GEM, a genome-scale metabolic model of Homo sapiens. It holds 4 reactions and 3 genes.

reaction | equation | compartment | EC | gene rule | PMID
MAR01533: lanosterol D24-reductase | 5alpha-cholesta-7,24-dien-3beta-ol + H+ + NADPH → lathosterol + NADP+ | cytosol | 1.3.1.72 | DHCR24 | 7946524
MAR01557: lathosterol,ferrocytochrome b5:oxygen oxidoreductase 5,6-dehydrogenating | H+ + lathosterol + NADH + O2 → 2 H2O + NAD+ + provitamin D3 | cytosol | 1.14.19.20 | SC5D | 11731337, 7946524
MAR01565: cholesterol:NADP+ delta7-oxidoreductase | H+ + NADPH + provitamin D3 → cholesterol + NADP+ | cytosol | 1.3.1.21 | DHCR7 | 15670717, 7946524, 9465114
MAR01558: lathosterol,ferrocytochrome b5:oxygen oxidoreductase 5,6-dehydrogenating | H+ + lathosterol + NADPH + O2 → 2 H2O + NADP+ + provitamin D3 | cytosol | 1.14.19.20 | SC5D | 11731337, 7946524

Genes: DHCR24, SC5D, DHCR7